Organism: Homo sapiens

Steps in order:

1. MITF-M dimer binds the MET promoter
Inputs: MITF-M dimer + MET gene
Outputs: MITF-M dimer:MET gene
Compartment: nucleoplasm
The hepatocyte growth factor (HGF) receptor MET is a direct transcriptional target of MITF. Stimulation of the cAMP pathway in human primary melanocytes and human and mouse melanoma cell lines with alpha-MSH or forskolin treatment causes upregulation of MET mRNA and protein levels. Upregulation depends on MITF and a conserved E-box at position -83 to -89 (numbering from mouse, equivalent to -109 in human) in the promoter, as assessed by reporter gene assay (Beuret et al, 2007). Two other studies examining the response of melanocytes and melanoma cells to stimulation by the MET ligand HGF similarly identified MET as a direct transcriptional target of MITF through ChIP and EMSA, however these studies identified the critical promoter E-box at position -300 (human numbering) (McGill et al, 2006; Mascarenhas et al, 2010). This site was not identified for response to alpha-MSH or forskolin in the Beuret study.
In normal melanocytes, MET signaling contributes to survival, proliferation and differentiation of melanocyte precursors, while in melanoma, MET expression is associated with disease progression and metastasis (Kos et al, 1999; Kunisada et al, 2000; Natali et al, 1993; Puri et al, 2007; Saitoh et al, 1994; reviewed in Cheli et al, 2010; Goding and Arnheiter, 2019; Gentile et al, 2008).
Where:
  MITF-M dimer = complex of 2 MITF-M
  MITF-M dimer:MET gene = complex of MITF-M dimer, MET gene
References, PMID: 17371876, 17404109, 19995375, 18175071, 16455654, 10193678, 7823252, 31123060, 20067553, 8104462, 10842060
Follows, from another pathway: MITF dimerizes
Next: step 2

2. MITF-M-dependent MET gene expression
Inputs: MET gene [nucleoplasm]
Outputs: MET [plasma membrane]
Positive regulators: MITF-M dimer:MET gene [nucleoplasm] (active unit: MITF-M dimer)
MET gene expression is activated downstream of active MITF in normal primary human melanocytes and in melanomas (reviewed in Cheli et al, 2010; Gentile el al 2008; Goding and Arnheiter, 2019). MITF-dependent MET gene expression is responsive to increased cAMP levels downstream of UV-induced alpha-MSH production, and has also been demonstrated in response to HGF (McGill et al, 2006; Beuret et al, 2007; Mascarenhas et al, 2010; reviewed in Cheli et al, 2010). MET expression contributes to the survival and proliferation of melanocytes and melanoma (Kos et al, 1999; Kunisada et al, 2000; Natali et al 1993; Puri et al, 2007; Saitoh et al, 1994; reviewed in Gentile et al, 2008; Cheli et al, 2010; Goding and Arnheiter, 2019).
References, PMID: 17371876, 17404109, 19995375, 18175071, 16455654, 10193678, 7823252, 31123060, 20067553, 8104462, 10842060

3. MITF-M binds the CDC25B gene
Inputs: MITF-M dimer + CDC25B gene
Outputs: MITF-M dimer:CDC25B gene
Compartment: nucleoplasm
MITF-M binds to an E-box element at +83 of the CDC25B 5' untranslated region (UTR) to upregulate expression as assessed by ChIP and RNA seq (Strub et al, 2011).
Where:
  MITF-M dimer:CDC25B gene = complex of MITF-M dimer, CDC25B gene
References, PMID: 21258399
Follows, from another pathway: MITF dimerizes
Next: step 4

4. MITF-M-dependent CDC25B gene expression
Inputs: CDC25B gene
Outputs: Cdc25B
Compartment: nucleoplasm
Positive regulators: MITF-M dimer:CDC25B gene (active unit: MITF dimer)
CDC25B is a tyrosine protein phosphatase that dephosphorylates CDK1, stimulating its kinase activity and thereby promotes G2/M transition (Timofeev et al, 2010). By ChIP and RNAseq analysis, CDC25B has been identified as a direct target of MITF-M-dependent regulation (Strub et al, 2011).
References, PMID: 20360007, 21258399

5. MITF-M dimer binds the CDK2 gene
Inputs: CDK2 gene + MITF-M dimer
Outputs: MITF-M dimer:CDK2 gene
Compartment: nucleoplasm
The gene for CDK2 is arranged in a head-to-head fashion with another MITF target gene PMEL (also known as SILV), and the intergenic region contains E-box elements that have been shown to be bound by MITF in vitro and in vivo to promote expression of both genes (Adachi and Lieber, 2002; Du et al, 2002; Du et al, 2004). ChIP studies in human melanoma cell lines show that MITF is bound to the promoter of the CDK2 gene (Du et al, 2003). Consistent with this, expression of a dominant-negative MITF in human primary melanocytes and a panel of melanoma cell lines abrogates CDK2 mRNA and protein levels (Du et a1, 2004). E-box element 2 was shown to be essential for MITF-M-dependent CDK2 expression, as mutation of this site abolishes expression of a CDK2 reporter gene and disrupts colony formation in melanoma cell lines (Du et al, 2004). MITF-dependent activation of CDK2 appears to be specific to the melanocyte lineage, as transfection of MITF into HEK293 cells, the colon cancer cell line SW480 or the breast cancer cell line T47D did not promote CDK2 reporter gene expression (Du et al, 2004). MITF-dependent CDK2 upregulation contributes to proliferative capacity of melanocytes and melanoma cells and to the development of HSP90 inhibitor resistance in melanoma (Du et al, 2004; Azimi et al, 2018; reviewed in Goding and Arnheiter, 2019).
Where:
  MITF-M dimer:CDK2 gene = complex of CDK2 gene, MITF-M dimer
References, PMID: 12819038, 31123060, 15607961, 12110178, 29507054
Follows, from another pathway: MITF dimerizes
Next: step 6

6. MITF-M-dependent CDK2 expression
Inputs: CDK2 gene [nucleoplasm]
Outputs: Cdk2 [cytosol]
Positive regulators: MITF-M dimer:CDK2 gene [nucleoplasm] (active unit: MITF-M dimer)
CDK2 is expressed in the melanocyte lineage and in melanoma cells in a manner that depends on MITF binding to E-box elements in its promoter (Du et al, 2004). CDK2 and MITF are coordinately expressed in many melanoma cell lines and CDK2 expression may contribute to the pro-proliferative effect of MITF (Du et al, 2004; Azimi et al, 2018; reviewed in Goding and Arnheiter, 2019).
References, PMID: 31123060, 15607961, 29507054

7. MITF-M dimer binds the CCNB1 gene
Inputs: MITF-M dimer + CCNB1 Gene
Outputs: MITF-M dimer:CCNB1 gene
Compartment: nucleoplasm
MITF-M binds the promoter of the G2/mitotic cyclin CCNB1 as assessed by ChIP in melanoma cells, and treatment of these cells with anti-MITF siRNA reduces protein levels of CCNB1 (Strub et al, 2011).
Where:
  MITF-M dimer:CCNB1 gene = complex of MITF-M dimer, CCNB1 Gene
References, PMID: 21258399
Follows, from another pathway: MITF dimerizes
Next: step 8

8. MITF-M-dependent CCNB1 gene expression
Inputs: CCNB1 Gene [nucleoplasm]
Outputs: CCNB1 [cytosol]
Positive regulators: MITF-M dimer:CCNB1 gene [nucleoplasm] (active unit: MITF-M dimer)
MITF-dependent expression of the G2/mitotic cyclin CCNB1 contributes to the proliferative capabilities of melanocytes and melanoma cells (reviewed in Goding and Arnheiter, 2019). By ChIP, MITF-M binds to an E-box at position -56 to -51, and siRNA-mediated depletion of MITF causes a decrease in CCNB1 protein (Strub et al, 2011).
References, PMID: 21258399, 31123060

9. MITF-M dimer binds the CCND1 gene
Inputs: MITF-M dimer + CCND1 gene
Outputs: MITF-M dimer:CCND1 gene
Compartment: nucleoplasm
Expression of the G1/S cyclin CCND1 is activated by MITF, and MITF binds to an E-box element in its promoter as assessed by ChIP. Consistent with this, expression of a CCND1 reporter is abrogated upon siRNA-mediated knockdown of MITF (Strub et al, 2011). CCND1 has additionally been identified as a direct target of beta-catenin-mediated upregulation in melanoma cells, and this activity appears to be repressible by a complex of HINT1, SIN3A and HDAC1 (Genovese et al, 2013).
MITF- and beta-catenin-dependent CCND1 expression in melanoma cells contributes to the proliferative phenotype of cells expressing intermediate levels of MITF (reviewed in Goding and Arnheiter, 2019).
Where:
  MITF-M dimer:CCND1 gene = complex of MITF-M dimer, CCND1 gene
References, PMID: 22647378, 21258399, 31123060
Follows, from another pathway: MITF dimerizes
Next: step 17

10. MITF-M dimer binds the CDKN2A gene
Inputs: MITF-M dimer + CDKN2A gene
Outputs: MITF-M dimer:CDKN2A gene
Compartment: nucleoplasm
Promoter analysis reveals multiple M- and E-box elements upstream of the transcription start site of the CDKN2A gene isoform p16 INK4A that are conserved between human and mouse. ChIP analysis in normal human melanocytes reveals that the promoter is bound in vivo by MITF to drive p16INK4A expression. MITF-dependent expression requires an intact binding site and the DNA-binding region of MITF, and drives upregulation of p16INK4A mRNA and protein levels (Loercher et al, 2005). Ectopic expression of MITF in mouse embryonic fibroblasts causes growth inhibition, morphological changes consistent with melanocyte differentiation and an accumulation of hypophosphorylated pRB (Loercher et al, 2005). Depletion of MITF with siRNA in normal melanocytes decreased the expression of p16INK4A, caused an accumulation of hypophosphorylated pRB and promoted reentry into the cell cycle as assessed by BrdU incorporation (Loercher et al, 2005). Expression of p16INK4A is required both for cell cycle arrest as well as for the morphological changes and S100 expression, both of which are consistent with differentiation into melanocytes in these cells (Loercher et al, 2005).
Where:
  MITF-M dimer:CDKN2A gene = complex of MITF-M dimer, CDKN2A gene
References, PMID: 15623583
Follows, from another pathway: MITF dimerizes
Next: step 11

11. MITF-M-dependent expression of CDKN2A gene product 16INK4A
Inputs: CDKN2A gene [nucleoplasm]
Outputs: MTS1 (CDKN2A) [cytosol]
Positive regulators: MITF-M dimer:CDKN2A gene [nucleoplasm] (active unit: MITF-M dimer)
CDKN2A encodes the cyclin-dependent kinase inhibitor p16INK4A, which promotes cell cycle arrest by binding to cyclin-dependent kinases CDK4 and CDK6 and preventing interaction with D-type cyclins (CCNDs). In melanocytes, p16INK4A expression is regulated in part by the binding of MITF to M- and E-box elements in its promoter. MITF-dependent p16INK4A expression results in cell cycle arrest accompanied by an increase in hypophosphorylated RB1 and a change in morphology consistent with differentiation (Loercher et al, 2005). This is consistent with earlier work showing that melanocytes from mice lacking p16 INK4A had higher proliferation rates and were less differentiated than melanocytes with one or both copies of p16 INK4A intact (Sviderskaya et al, 2002). In addition, germline loss-of-function mutations of p16INK4A are associated with familial melanoma syndrome (Hussussian et al, 1994) (
According to the rheostat model of MITF-dependent gene regulation, p16INK4A contributes to differentiation and cell cycle arrest at high levels of MITF activity (reviewed in Hoek and Goding, 2010; Cheli et al, 2010; Hartman and Czyz, 2015, Goding and Arnheiter, 2019).
References, PMID: 19995375, 11904317, 25142731, 15623583, 31123060, 20726948, 7987387

12. MITF-M dimer binds the TBX2 gene
Inputs: TBX2 gene + MITF-M dimer
Outputs: MITF-M:TBX2 gene
Compartment: nucleoplasm
TBX2 (T-box transcription factor 2) is a member of the T-box family of transcription factors that play a role in establishing cell identity during embryonic development and contribute to the development of cancer (reviewed in Abrahams et al, 2010; Niu et al, 2021). TBX2 is expressed in melanoblasts and melanocytes but is not expressed in melanoblast precursors of the neural crest, and its expression may therefore be linked to establishment and maintenance of melanocyte lineage identity (Carreira et al, 1998). TBX2 is also expressed in a number of MITF-expressing melanoma cell lines but not in the MITF-negative K1735 cell line (Carreira et al, 2000).
Analysis of the TBX2 promoter in mouse has identified an E-box element between positions-332 and -327 that drives MITF-dependent reporter gene expression and is bound by MITF in electrophoretic mobility shift assay (EMSA) (Carreira et al, 2000). Consistent with this, TBX2 was identified as a direct MITF target in human melanoma lines by ChIP-seq (Strub et al, 2011).
TBX2 is a negative regulator of TYRP1 gene expression. TYRP1 contributes both to the enzymatic steps of melanin synthesis and has also been implicated in the regulation of melanocyte proliferation (Carreira et al, 1998; Sarangarajan et al, 2000; reviewed in Cheli et al, 2010). TBX2 may additionally impact MITF-dependent proliferation and cell cycle by virtue of its activation of Cyclin D expression as demonstrated in mouse melanocytes, as well as by repressing expression of the cell cycle inhibitors CDKN1A (p21) and the CDKN2A gene-protein product p14ARF (p19 ARF in mouse) (Pan et al, 2015; Jacobs et al, 2000; Prince et al, 2004; Vance et al, 2005; reviewed in Cheli et al, 2010).
Where:
  MITF-M:TBX2 gene = complex of TBX2 gene, MITF-M dimer
References, PMID: 9710594, 19995375, 10770922, 21258399, 14996726, 19960541, 11041210, 15781639, 11062467, 26486273, 34897787
Follows, from another pathway: MITF dimerizes
Next: step 13

13. MITF-M-dependent TBX2 gene expression
Inputs: TBX2 gene
Outputs: TBX2
Compartment: nucleoplasm
Positive regulators: MITF-M:TBX2 gene (active unit: MITF-M dimer)
TBX2 is an MITF-M-dependent target that contributes to melanocyte fate determination and cellular proliferation (Carreira et al, 1998; Carreira et al, 2000; reviewed in Abrahams et al, 2010; Cheli et al, 2010). TBX2 is a member of the T-box family of transcription factors and in the context of melanocyte differentiation, controls expression of target genes such as TYRP1 and CCCND1, and represses expression of the cell cycle inhibitors CDKN1A (p21) and the CDKN2A gene protein produce p14ARF (p19ARF in mouse) (Carreira et al, 1998; Carreira et al, 2000; Sarangarajan et al, 2000; Pan et al, 2015; Jacobs et al, 2000; Prince et al, 2004; Vance et al, 2005; reviewed in Cheli et al, 2010).
References, PMID: 9710594, 19995375, 10770922, 21258399, 14996726, 19960541, 11041210, 15781639, 11062467, 26486273

14. MITF-M dimer binds the PLK1 gene
Inputs: MITF-M dimer + PLK1 Gene
Outputs: MITF-M dimer:PLK1 gene
Compartment: nucleoplasm
By ChIP in melanoma cells, MITF binds to an E-box at position -133 to -122 in the PLK1 (Polo-like kinase 1)promoter to drive expression. siRNA depletion of MITF in these cells reduces PLK1 protein levels. PLK1 was identified as one of a large number of genes involved in mitotic progression that are directly or indirectly regulated by MITF, contributing to the proliferative capacity of these cells (Strub et al, 2011; reviewed in Goding and Arnheiter, 2019). Inhibition of PLK1 in human melanomas reduces colonogenic survival, promotes multiple mitotic errors, G2/M cell-cycle arrest and apoptosis (Schmidt et al, 2009).
Where:
  MITF-M dimer:PLK1 gene = complex of MITF-M dimer, PLK1 Gene
References, PMID: 21258399, 19554017, 31123060
Follows, from another pathway: MITF dimerizes
Next: step 15

15. MITF-M-dependent PLK1 expression
Inputs: PLK1 Gene [nucleoplasm]
Outputs: PLK1 [cytosol]
Positive regulators: MITF-M dimer:PLK1 gene [nucleoplasm] (active unit: MITF-M dimer)
PLK1 has been identified as a direct target of MITF activation in melanoma cells by ChIP. Consistent with this, siRNA-mediated depletion of MITF causes a reduction in PLK1 protein and a concomitant increase in cells displaying mitotic aberrations in spindle and chromosome organization (Strub et al, 2011).
References, PMID: 21258399

16. TCF/LEF:CTNNB1 binds the CCND1 gene
Inputs: TCF/LEF:CTNNB1 + CCND1 gene
Outputs: TCF/LEF:CTNNB1:CCND1 gene
Compartment: nucleoplasm
Negative regulators: HINT1:HDAC1:SIN3A:TCF/LEF:CTNNB1:CCND1 gene (active unit: HINT1, HDAC1, SIN3A)
CCND1 expression in melanoma cells depends in part on the binding of CTNNB1 to a cognate site in the CCND1 promoter, as assessed by ChIP and reporter gene assay. Consistent with this, mutation of the TCF/LEF binding site abrogates expression of the CCND1 reporter CTNNB1-dependent activation of CCND1 expression can be inhibited by recruitment of the HINT1 repressor along with co-repressors SIN3A and HDAC1 (Genovese et al, 2013).
Where:
  TCF/LEF:CTNNB1 = complex of TCF/LEF, CTNNB1
  TCF/LEF = any of TCF7L1, TCF7L2, LEF1, TCF7
  TCF/LEF:CTNNB1:CCND1 gene = complex of TCF/LEF:CTNNB1, CCND1 gene
  HINT1:HDAC1:SIN3A:TCF/LEF:CTNNB1:CCND1 gene = complex of SIN3A, HINT1 dimer, TCF/LEF:CTNNB1:CCND1 gene, HDAC1
  HINT1 dimer = complex of 2 HINT1
References, PMID: 22647378
Next: step 18, step 17

17. MITF-M and CTNNB1-dependent CCND1 expression
Inputs: CCND1 gene [nucleoplasm]
Outputs: CCND1 [cytosol]
Positive regulators: TCF/LEF:CTNNB1:CCND1 gene [nucleoplasm] (active unit: TCF/LEF:CTNNB1) | MITF-M dimer:CCND1 gene [nucleoplasm] (active unit: MITF-M dimer)
Expression of the G1/S cyclin CCND1 is regulated in melanoma cells by the binding of MITF and CTNNB1 to their cognate binding sites in the promoter (Strub et al, 2011; Genovese et al, 2013; reviewed in Goding and Arnheiter, 2019). CTNNB1-driven CCND1 expression is negatively regulated by the repressor protein HINT1 in complex with the co-repressors SIN3A and HDAC1 (Genovese et al, 2013). MITF- and CTNNB1-responsive expression of CCND1 contributes to the proliferative capacity of melanoma cells (reviewed in Goding and Arnheiter, 2019).
References, PMID: 22647378, 21258399, 31123060

18. HINT1, HDAC1, and SIN3A bind CTNNB1 at the CCND1 promoter
Inputs: SIN3A + HINT1 dimer + TCF/LEF:CTNNB1:CCND1 gene + HDAC1
Outputs: HINT1:HDAC1:SIN3A:TCF/LEF:CTNNB1:CCND1 gene
Compartment: nucleoplasm
CTNNB1-dependent expression of the G1/S cyclin CCND1 is repressed in melanoma cells by the repressor protein HINT1 and co-repressors HDAC1 and SIN3A. HINT1 co-immunoprecipitates with CTNNB1 in melanoma cells and is localized to the CCND1 promoter in vivo as assessed by ChIP. HINT1 interacts with SIN3A and HDAC1, and increased expression of HINT1 decreases cell proliferation and tumorigenicity of melanoma cells (Genovese et al, 2013).
References, PMID: 22647378

19. MITF-M dimer binds the CDKN1A promoter
Inputs: p21 gene (CDKN1A) + MITF-M dimer
Outputs: MITF-M dimer:CDKN1A gene
Compartment: nucleoplasm
MITF binds to an E-box element in the promoter of the CDKN1A gene as assessed by EMSA and ChIP in melanoma cells (Carreira et al, 2005). MITF binding stimulates CDKN1A expression in an E-box-dependent manner as demonstrated by reporter gene assay (Carreira et al, 2005). The CDKN1A gene encodes the G1 cyclin-dependent kinase inhibitor p21. CDKN1A activity is upregulated in cells with high levels of overall MITF activity and promotes exit from the cell cycle and activation of the MITF-dependent differentiation program (Carreira et al, 2005).
The identification of the cell cycle inhibitor CDKN1A as an MITF target gene is somewhat at odds with the early characterization of MITF as a proliferative factor and its designation as a lineage survival oncogene (Widlund et al, 2002; Garraway et al, 2005). This paradox is explained by the rheostat model of MITF action (Carreira et al, 2006; reviewed in Goding and Arnheiter, 2019). In this model, cells with low overall levels of MITF activity exhibit a stem-cell-like phenotype, characterized by a low proliferation rate imposed by CDKN1B (p27kip1)-mediated cell cycle arrest, and high invasive potential by virtue of reorganization of the actin cytoskeleton and expression of matrix metalloproteases (Carreira et al, 2006). Cells with intermediate levels of MITF activity escape CDKN1B-imposed restraint on proliferation, while higher levels of MITF activity result in resumed cell-cycle arrest dependent on CDKN1A/p21 or the CDKN2A gene protein product p16 and a differentiation/pigmentation phenotype (Loercher et al, 2005; Carreira et al, 2005).
Where:
  MITF-M dimer:CDKN1A gene = complex of p21 gene (CDKN1A), MITF-M dimer
References, PMID: 12235125, 15716956, 15623583, 16001072, 17182868, 31123060
Follows, from another pathway: MITF dimerizes
Next: step 20

20. MITF-M-dependent CDKN1A expression
Inputs: p21 gene (CDKN1A)
Outputs: CDKN1A
Compartment: nucleoplasm
Positive regulators: MITF-M dimer:CDKN1A gene (active unit: MITF-M dimer)
MITF-dependent expression of CDKN1A is associated with cell cycle arrest and initiation of the MITF-dependent differentiation and pigmentation process (Carreira et al, 2005; Carreira et al, 2006; reviewed in Cheli et al, 2010; Goding and Arnheiter, 2019). In mouse embryonic fibroblasts, NIH3T3 cells and RAT1 cells, overexpression of MITF results in CDKN1A-dependent cell cycle arrest (Carreira et al, 2005). Despite this, the precise role of CDKN1A during development of the melanocyte lineage is unclear, as CDKN1A-deficient mice show no loss of pigmentation, while MITF in conjunction with BCL2 is essential for melanoblast survival (Deng et al, 1995; Hornyak et al, 2003; McGill et al, 2002; Hodgkinson et al, 1993; reviewed in Goding and Arnheiter, 2019; White and Zon, 2015)
References, PMID: 19995375, 15716956, 7664346, 17182868, 31123060, 12086670, 8343963, 18786412, 11231058

Participating genes (18): CCNB1, CCND1, CDC25B, CDK2, CDKN1A, CDKN2A, CTNNB1, HDAC1, HINT1, LEF1, MET, MITF, PLK1, SIN3A, TBX2, TCF7, TCF7L1, TCF7L2

These steps make up the pathway: Regulation of MITF-M-dependent genes involved in cell cycle and proliferation
Reactome R-HSA-9825892

Parent pathway: MITF-M-dependent gene expression

Depending on the overall level of activity, MITF may have a proliferative or antiproliferative role. In what has been termed a rheostat model of action, low-levels of MITF activity are associated with dedifferentiation, invasion, p27kip (CDKN1B)-dependent cell cycle arrest and low proliferative rates, while higher MITF activity drive proliferation by upregulation of cell-cycle and mitotic genes such as CDK2, CCNB1, CCND1, MET, PLK1, CENPA and NDC80 (Carreira et al, 2006; Strub et al, 2011; McGill et al, 2006; Beuret et al, 2007; Webster et al, 2014). At even higher MITF levels, cell-cycle is arrested by virtue of expression of p21 (CDKN1A) and p16 (CDKN2A) (Carreira et al, 2005; Loercher et al, 2005; reviewed in Goding and Arnheiter, 2019). This rheostat model of MITF activity and target gene expression can also be used to describe the role of MITF in the development of melanoma, with activation of different groups of target genes driving proliferation and invasion without activation of pigmentation genes (Hoek and Goding, 2010; reviewed in Mort et al, 2015; White and Zon, 2008).
References, PMID: 17371876, 21258399, 15716956, 16455654, 15623583, 25670789, 17182868, 31123060, 20726948, 18786412